Category: peroxisome membrane
Organism: Homo sapiens
Source: Ramilowski location, location

Members (44):
ABCD1, ABCD2, ABCD3, ABCD4, ACBD4, ACBD5, ACSL1, ACSL3, ACSL4, ACSL6, AGPS, DHRS7B, EFS, FAR1, FAR2, FIS1, FNDC5, GNPAT, MPV17L, MPV17L2, NCK2, PACSIN1, PEX1, PEX10, PEX11A, PEX11B, PEX11G, PEX12, PEX13, PEX14, PEX16, PEX19, PEX2, PEX26, PEX3, PEX5, PEX6, PXMP2, PXMP4, SH3GL2, SLC25A17, SLC25A46, SLC27A2, TMEM35A